RHEA:74583: N-terminal N(alpha)-acetyl-L-cysteinyl-L-glutamyl-[protein] + H2O = N-terminal L-glutamyl-[protein] + N-acetyl-L-cysteine

Participants:
- N-terminal N(alpha)-acetyl-L-cysteinyl-L-glutamyl-[protein]: GENERIC:18396; reactive part N(alpha)-acetyl-L-cysteinyl-L-glutamyl residue (CHEBI:193601)
- H2O [water]: CHEBI:15377; formula H2O, charge 0; SMILES O
- N-terminal L-glutamyl-[protein]: GENERIC:12668; reactive part L-glutamyl group (CHEBI:64721)
- N-acetyl-L-cysteine [N-acetyl-L-cysteinate]: CHEBI:78236; formula C5H8NO3S, charge -1; SMILES CC(=O)N[C@@H](CS)C(=O)[O-]
Reaction SMILES (left to right): *C(=O)[C@H](CCC(=O)[O-])NC(=O)[C@H](CS)NC(C)=O.[H]O[H]>>*C(=O)[C@@H]([NH3+])CCC(=O)[O-].CC(=O)N[C@@H](CS)C(=O)[O-]
Status: approved, chemically balanced.

Enzymes curated in Swiss-Prot (5 proteins, 5 organisms):
- Mus musculus (Mouse): Actmap, Actin maturation protease (J3QPC3; physiological direction left-to-right; experimental; PMID:36173861)
- Bos taurus (Bovine): ACTMAP, Actin maturation protease (A6QQD2; physiological direction left-to-right; by similarity)
- Danio rerio (Zebrafish) (Brachydanio rerio): actmap, Actin maturation protease (B0V3H4; physiological direction left-to-right; by similarity)
- Homo sapiens (Human): ACTMAP, Actin maturation protease (Q5BKX5; physiological direction left-to-right; by similarity)
- Xenopus tropicalis (Western clawed frog) (Silurana tropicalis): actmap, Actin maturation protease (B0BM95; physiological direction left-to-right; by similarity)

Literature: PMID:36173861
